A lipid-related gene of Danio rerio (LIPID MAPS Proteome Database).

Function: Component of the adaptor complexes which link clathrin to receptors in coated vesicles. Clathrin-associated protein complexes are believed to interact with the cytoplasmic tails of membrane proteins, leading to their selection and concentration. AP50 is a subunit of the plasma membrane adaptor. The complex binds polyphosphoinositide-containing lipids (By similarity). {ECO:0000250}.
Similarity: Belongs to the adaptor complexes medium subunit family. {ECO:0000305}.
Similarity: Contains 1 MHD (mu homology) domain. {ECO:0000255 PROSITE-ProRule:PRU00404}.
Subcellular Location: Cell membrane. Membrane, coated pit; Peripheral membrane protein; Cytoplasmic side. Note=Component of the coat surrounding the cytoplasmic face of coated vesicles in the plasma membrane. {ECO:0000250}.
Subunit: Adaptor protein complex 2 (AP-2) is a heterotetramer composed of two large adaptins (alpha-type subunit and beta-type subunit), a medium adaptin (mu-type subunit) and a small adaptin (sigma-type subunit). {ECO:0000250}.
KEGG pathways: Endocytosis
Reactome pathways: EPH-ephrin mediated repulsion of cells; Formation of annular gap junctions; Trafficking of GluR2-containing AMPA receptors
GO function: lipid binding (IEA)
GO process: endocytosis (IEA); intracellular protein transport (IEA)
GO component: clathrin adaptor complex (IEA); coated pit (IEA); plasma membrane (IEA)
Domains: AP complex, mu/sigma subunit; Clathrin adaptor, mu subunit; Clathrin adaptor, mu subunit, C-terminal; Clathrin adaptor, mu subunit, conserved site; Longin-like domain; Mu homology domain

The entry described above is ap2m1b, adaptor-related protein complex 2, mu 1 subunit, b (Danio rerio).